EC 3.4.24.B14: neprilysin-2 (BRENDA) (part 1 of 2)
Reaction: proteolytic degradation of proteins
Class: Hydrolases > Acting on peptide bonds (peptidases) > Metalloendopeptidases
Synonyms: M13.008, membrane metallo-endopeptidase-like protein, membrane-bound metalloendopeptidase-like enzyme 1, membrane-bound metalloendopeptidase-like enzyme 2, MMEL, MMEL1, MMEL2, More, NEP-like endopeptidase, NEP2, NEP2(s), NEPII, NEPLP, neprilysin 2, neprilysin-2, neprilysin-like protein, NL-1, Nl1, NL1 protein, SEP, soluble-secreted endopeptidase

Protein in Rattus norvegicus: studied in [Voisin 2005, Voisin 2004]; Mmel1 (P0C1T0) [Ouimet 2000, Rose 2002]
Substrates and products in Rattus norvegicus: succinyl-Ala-Ala-Phe-4-methylcoumarin 7-amide + H2O -> succinyl-Ala-Ala + Phe-4-methylcoumarin 7-amide [Voisin 2005, Voisin 2004]; angiotensin + H2O -> ? (cleavage sites: DRVY-/-IHP-/-FHL) [Voisin 2004]; bradykinin + H2O -> ? (cleavage sites: RPPGFSP-/-FR) [Voisin 2004]; cholecystokinin(1-6) + H2O -> ? (cleavage site: DYMG-/-WM) [Voisin 2004]; cholecystokinin-8 + H2O -> ? (cleavage site: DYMG-/-WMDF-NH2) [Voisin 2004]; Leu5-enkephalin + H2O -> ? (cleavage site: YGG-/-FL) [Voisin 2004]; Leu5-enkephalin-NH2 + H2O -> ? (cleavage site: YGG-/-FL-NH2) [Voisin 2004]; Substance P + H2O -> ? (cleavage sites: RPKPQQ-/-FFG-/-LM-NH2) [Voisin 2004]; 3-methoxysuccinyl-Gly-Leu-Phe-Met-7-amido-4-methylcoumarin + H2O -> 3-methoxysuccinyl-Gly-Leu + Phe-Met-7-amido-4-methylcoumarin [Rose 2002]; Arg-Pro-Lys-Pro-Gln-Gln-Phe-Phe-Gly-Leu-Met-NH2 + H2O -> Arg-Pro-Lys-Pro-Gln-Gln + Phe-Phe-Gly + Leu-Met-NH2 (i.e. substance P(1-11), Arg-Pro-Lys-Pro-Gln-Gln-/-Phe-Phe-Gly-/-Leu-Met-NH2. Hydrolysis of substance P and derivatives occurs predominantly at the Gly9-/-Leu10 bond in the case of neprilysin and neprilysin 2. In addition neprilysin 2 cleaves at the Gln6-Phe7 bond) [Rose 2002]; Arg-Pro-Pro-Gly-Phe-Ser-Pro-Phe-Arg + H2O -> Arg-Pro-Pro-Gly-Phe-Ser-Pro + Phe-Arg (i.e. bradykinin) [Rose 2002]; Asp-Arg-Val-Tyr-Ile-His-Pro-Phe-His-Leu + H2O -> Asp-Arg-Val-Tyr-Ile-His-Pro + Phe-His-Leu (i.e. angiotensin) [Rose 2002]; Asp-Tyr(sulfated)-Met-Gly-Trp-Met-Asp-Phe-NH2 + H2O -> Asp-Tyr(sulfated)-Met-Gly + Trp-Met-Asp-Phe-NH2 (i.e. cholecystokinin-8(sulfated). In cholecystokinins and derivatives, clear differences between neprilysin (EC 3.4.24.11) and neprilysin 2 can be observed: NEP2 does not attack the Asp7-/-Phe8-NH2 bond, a preferential cleavage site for neprilysin (EC 3.4.24.11, NEP) but cleaves the Gly4-/-Trp5 amide bond) [Rose 2002]; Asp-Tyr-Met-Gly-Trp-Met + H2O -> Asp-Tyr-Met-Gly + Trp-Met (i.e. cholecystokinin-(1-6)) [Rose 2002]; Asp-Tyr-Met-Gly-Trp-Met-Asp-Phe-NH2 + H2O -> Asp-Tyr-Met-Gly + Trp-Met-Asp-Phe-NH2 (i.e. cholecystokinin-8(non-sulfated)) [Rose 2002]; Gly-Gly-Phe-Met + H2O -> Gly-Gly + Phe-Met (i.e. Des-[Tyr1, Met5]enkephalin) [Rose 2002]; Gly-Trp-Met-Asp-Phe-NH2 + H2O -> Gly + Trp-Met-Asp-Phe-NH2 (i.e. cholecystokinin-(4-8)) [Rose 2002]; gonadotropin-releasing hormone + H2O -> ? (cleavage site: pEHWSYG-/-LRPG-NH2) [Rose 2002]; the following synthetic substrates are not hydrolysed by either isoform of NEP2: succinyl-Gly-Pro-7-amido-4-methylcoumarin, 3-methoxysuccinyl-Ala-Ala-Pro-Met-7-amido-4-methylcoumarin, 3-methoxysuccinyl-ASp-Tyr-Met-7-amido-4-methylcoumarin, benzyloxycarbony-Arg-7-amido-4-methylcoumarin, tert-butyloxycarbonyl-Val-Gly-Arg-7-amido-4-methylcoumarin, benzyloxycarbonyl-Arg-7-amido-4-methylcoumarin, tert-butyloxycarbonyl-Arg-Val-Arg-Arg-7-amido-4-methylcoumarin and tert-butyloxycarbonyl-Gly-Pro-Arg-7-amido-4-methylcoumarin [Rose 2002]
Substrates and products in Rattus norvegicus: Phe-Gly-Leu-Met-NH2 + H2O -> Phe-Gly + Leu-Met-NH2 (i.e. substance P(8-11)) [Rose 2002]; Phe-Phe-Gly-Leu-Met-NH2 + H2O -> Phe-Phe-Gly + Leu-Met-NH2 (i.e. substance P(7-11)) [Rose 2002]; succinyl-Ala-Ala-Phe-7-amido-4-methylcoumarin + H2O -> succinyl-Ala-Ala + Phe-7-amido-4-methylcoumarin [Rose 2002]; succinyl-Ala-Ala-Val-7-amido-4-methylcoumarin + H2O -> succinyl-Ala-Ala + Val-7-amido-4-methylcoumarin [Rose 2002]; Tyr-Gly-Ala-Phe-Met + H2O -> Tyr-Gly-Ala + Phe-Met (i.e. [L-Ala3,Met5]enkephalin) [Rose 2002]; Tyr-Gly-Gly-Phe-Leu + H2O -> Tyr-Gly-Gly + Phe-Leu (i.e. [Leu5]enkephalin) [Rose 2002]; Tyr-Gly-Gly-Phe-Leu-NH2 + H2O -> Tyr-Gly-Gly + Phe-Leu-NH2 (i.e. [Leu5]enkephalin-NH2) [Rose 2002]; Tyr-Gly-Gly-Phe-Met + H2O -> Tyr-Gly-Gly + Phe-Met (i.e. [Met5]enkephalin. Regarding enkephalins and related opioid peptides, neprilysin (EC 3.4.24.11, NEP) and neprilysin 2 (NEP2) cleave the same Gly-/-Phe bond in all susceptible peptides, and hydrolysis by NEP2 and NEP is strongly reduced when the C-terminal carboxylate is amidated. Differences are: Ala instead of Gly in P1 significantly enhances hydrolysis by NEP2 but not NEP, whereas Leu instead of Met in P2' has an opposite influence (whereas affinity is enhanced) on NEP2. In contrast, neither affinity nor hydrolysis was significantly affected by the latter change in the case of NEP (EC 3.4.24.11)) [Rose 2002]; Tyr-Gly-Gly-Phe-Met-NH2 + H2O -> Tyr-Gly-Gly + Phe-Met-NH2 (i.e. [Met5]enkephalin-NH2) [Rose 2002]
Metals and ions in Rattus norvegicus: Zn2+ (contains a zinc-binding consensus motif) [Ouimet 2000]
Inhibitors (-) in Rattus norvegicus: succinyl-Ala-Ala-Phe-4-methylcoumarin 7-amide (37°C, pH 7.2, wild-type enzyme) [Voisin 2005]; angiotensin [Voisin 2004]; bradykinin [Voisin 2004]; cholecystokinin(1-6) [Voisin 2004]; cholecystokinin-8 [Voisin 2004]; Leu-Met [Voisin 2004]; Leu-Met-NH2 [Voisin 2004]; Leu5-enkephalin [Voisin 2004]; Leu5-enkephalin-NH2 [Voisin 2004]; Substance P [Voisin 2004]; Val-Phe [Voisin 2004]; Val-Phe-NH2 [Voisin 2004]; Arg-Pro-Lys-Pro-Gln-Gln-Phe-Phe-Gly-Leu-Met-NH2 [Rose 2002]; Arg-Pro-Pro-Gly-Phe-Ser-Pro-Phe-Arg [Rose 2002]; Asp-Arg-Val-Tyr-Ile-His-Pro-Phe-His-Leu [Rose 2002]; Asp-Tyr(sulfated)-Met-Gly-Trp-Met-Asp-Phe-NH2 [Rose 2002]; Asp-Tyr-Met-Gly-Trp-Met [Rose 2002]; Asp-Tyr-Met-Gly-Trp-Met-Asp-Phe-NH2 [Rose 2002]; EDTA (1 mM, complete inhibition) [Rose 2002]; fasidotrilat [Rose 2002]; Gly-Gly-Phe-Met [Rose 2002]; gonadotropin-releasing hormone [Rose 2002]; omapatrilat [Rose 2002]; Phe-Phe-Gly-Leu-Met-NH2 [Rose 2002]; phosphoramidon [Rose 2002]; thiorphan [Rose 2002]; Trp-Met-Asp-Phe-NH2 [Rose 2002]; Tyr-Gly-Ala-Phe-Met [Rose 2002]; Tyr-Gly-Gly-Phe-Leu [Rose 2002]; Tyr-Gly-Gly-Phe-Leu-NH2 [Rose 2002]; Tyr-Gly-Gly-Phe-Met [Rose 2002]; Tyr-Gly-Gly-Phe-Met-NH2 [Rose 2002]
Ki in Rattus norvegicus: 0.002 mM for Leu5-enkephalin (37°C, pH 7.2, wild-type enzyme) [Voisin 2004]; 0.003 mM for bradykinin (37°C, pH 7.2, wild-type enzyme) [Voisin 2004]; 0.008 mM for angiotensin (37°C, pH 7.2, wild-type enzyme) [Voisin 2004]; 0.01 mM for cholecystokinin-8 (37°C, pH 7.2, wild-type enzyme) [Voisin 2004]; 0.011 mM for Substance P (37°C, pH 7.2, wild-type enzyme) [Voisin 2004]; 0.02 mM for Leu-Met (37°C, pH 7.2, wild-type enzyme) [Voisin 2004]; 0.02 mM for Leu5-enkephalin-NH2 (37°C, pH 7.2, wild-type enzyme) [Voisin 2004]; 0.021 mM for Val-Phe (37°C, pH 7.2, wild-type enzyme) [Voisin 2004]; 0.05 mM for cholecystokinin(1-6) (37°C, pH 7.2, wild-type enzyme) [Voisin 2004]; 0.13 mM for Val-Phe-NH2 (37°C, pH 7.2, wild-type enzyme) [Voisin 2004]; 0.175 mM for Leu-Met-NH2 (37°C, pH 7.2, wild-type enzyme) [Voisin 2004]; 0.0000008 mM for phosphoramidon (37°C, secreted soluble form of NEP2) [Rose 2002]; 0.000002 mM for phosphoramidon (37°C, membrane-bound form of NEP2) [Rose 2002]; 0.000008 mM for omapatrilat (37°C, secreted soluble form of NEP2) [Rose 2002]; 0.000016 mM for fasidotrilat (37°C, secreted soluble form of NEP2) [Rose 2002]; 0.000017 mM for omapatrilat (37°C, membrane-bound form of NEP2) [Rose 2002]; 0.000019 mM for fasidotrilat (37°C, membrane-bound form of NEP2) [Rose 2002]; 0.00012 mM for thiorphan (37°C, secreted soluble form of NEP2) [Rose 2002]; 0.00025 mM for thiorphan (37°C, membrane-bound form of NEP2) [Rose 2002]; 0.002 mM for Arg-Pro-Pro-Gly-Phe-Ser-Pro-Phe-Arg (37°C) [Rose 2002]; 0.0035 mM for Tyr-Gly-Gly-Phe-Leu (37°C) [Rose 2002]; 0.004 mM for Arg-Pro-Lys-Pro-Gln-Gln-Phe-Phe-Gly-Leu-Met-NH2 [Rose 2002]; 0.006 mM for Asp-Arg-Val-Tyr-Ile-His-Pro-Phe-His-Leu (37°C) [Rose 2002]; 0.01 mM for Tyr-Gly-Gly-Phe-Met (37°C) [Rose 2002]; 0.014 mM for Gly-Gly-Phe-Met (37°C) [Rose 2002]; 0.018 mM for gonadotropin-releasing hormone (37°C) [Rose 2002]; 0.018 mM for Asp-Tyr-Met-Gly-Trp-Met (37°C) [Rose 2002]; 0.021 mM for Tyr-Gly-Gly-Phe-Leu-NH2 (37°C) [Rose 2002]; 0.021 mM for Asp-Tyr(sulfated)-Met-Gly-Trp-Met-Asp-Phe-NH2 (37°C) [Rose 2002]; 0.025 mM for Tyr-Gly-Gly-Phe-Met-NH2 (37°C) [Rose 2002]; 0.03 mM for Tyr-Gly-Ala-Phe-Met (37°C) [Rose 2002]; 0.039 mM for Trp-Met-Asp-Phe-NH2 (37°C) [Rose 2002]; 0.05 mM for Asp-Tyr-Met-Gly-Trp-Met-Asp-Phe-NH2 (37°C) [Rose 2002]; 0.09 mM for Phe-Phe-Gly-Leu-Met-NH2 [Rose 2002]
KM in Rattus norvegicus: 0.04 mM for succinyl-Ala-Ala-Phe-4-methylcoumarin 7-amide (37°C, pH 7.2, mutant enzyme L739G) [Voisin 2004]; 0.044 mM for succinyl-Ala-Ala-Phe-4-methylcoumarin 7-amide (37°C, pH 7.2, mutant enzyme L739G/S133G) [Voisin 2004]; 0.045 mM for succinyl-Ala-Ala-Phe-4-methylcoumarin 7-amide (37°C, pH 7.2, mutant enzyme R131M) [Voisin 2004]; 0.062 mM for succinyl-Ala-Ala-Phe-4-methylcoumarin 7-amide (37°C, pH 7.2. wild-type enzyme) [Voisin 2004]; 0.185 mM for succinyl-Ala-Ala-Phe-4-methylcoumarin 7-amide (37°C, pH 7.2, mutant enzyme S133G) [Voisin 2004]; 1 mM for succinyl-Ala-Ala-Phe-4-methylcoumarin 7-amide (37°C, pH 7.2, mutant enzyme N567G) [Voisin 2004]; 0.023 mM for 3-methoxysuccinyl-Gly-Leu-Phe-Met-7-amido-4-methylcoumarin (37°C, membrane-bound form of NEP2) [Rose 2002]; 0.027 mM for succinyl-Ala-Ala-Phe-7-amido-4-methylcoumarin (37°C, membrane-bound form of NEP2) [Rose 2002]; 0.035 mM for 3-methoxysuccinyl-Gly-Leu-Phe-Met-7-amido-4-methylcoumarin (37°C, secreted soluble form of NEP2) [Rose 2002]; 0.04 mM for succinyl-Ala-Ala-Val-7-amido-4-methylcoumarin (37°C, membrane-bound form of NEP2) [Rose 2002]; 0.05 mM for succinyl-Ala-Ala-Phe-7-amido-4-methylcoumarin (37°C, secreted soluble form of NEP2) [Rose 2002]; 0.1 mM for succinyl-Ala-Ala-Val-7-amido-4-methylcoumarin (37°C, secreted soluble form of NEP2) [Rose 2002]
kcat in Rattus norvegicus: 1.2 s-1 for succinyl-Ala-Ala-Phe-4-methylcoumarin 7-amide (37°C, pH 7.2, mutant enzyme W774A) [Voisin 2005]; 3.5 s-1 for succinyl-Ala-Ala-Phe-4-methylcoumarin 7-amide (37°C, pH 7.2, mutant enzyme P764Y) [Voisin 2005]; 7.8 s-1 for succinyl-Ala-Ala-Phe-4-methylcoumarin 7-amide (37°C, pH 7.2, mutant enzyme W774F) [Voisin 2005]; 8.7 s-1 for succinyl-Ala-Ala-Phe-4-methylcoumarin 7-amide (37°C, pH 7.2, wild-type enzyme) [Voisin 2005]; 0.52 s-1 for succinyl-Ala-Ala-Phe-4-methylcoumarin 7-amide (37°C, pH 7.2, wild-type enzyme) [Voisin 2004]; 1.97 s-1 for succinyl-Ala-Ala-Phe-4-methylcoumarin 7-amide (37°C, pH 7.2, mutant enzyme S133G) [Voisin 2004]; 5.23 s-1 for succinyl-Ala-Ala-Phe-4-methylcoumarin 7-amide (37°C, pH 7.2, mutant enzyme N567G) [Voisin 2004]; 14.03 s-1 for succinyl-Ala-Ala-Phe-4-methylcoumarin 7-amide (37°C, pH 7.2, wild-type enzyme) [Voisin 2004]; 17.3 s-1 for succinyl-Ala-Ala-Phe-4-methylcoumarin 7-amide (37°C, pH 7.2, mutant enzyme R131M) [Voisin 2004]; 19 s-1 for succinyl-Ala-Ala-Phe-4-methylcoumarin 7-amide (37°C, pH 7.2, mutant enzyme L739G/S133G) [Voisin 2004]; 30.7 s-1 for succinyl-Ala-Ala-Phe-4-methylcoumarin 7-amide (37°C, pH 7.2, mutant enzyme L739G) [Voisin 2004]; 0.33 s-1 for Tyr-Gly-Gly-Phe-Met-NH2 (37°C) [Rose 2002]; 0.33 s-1 for Tyr-Gly-Gly-Phe-Leu-NH2 (37°C) [Rose 2002]; 2.5 s-1 for Arg-Pro-Pro-Gly-Phe-Ser-Pro-Phe-Arg (37°C) [Rose 2002]; 2.7 s-1 for Tyr-Gly-Gly-Phe-Leu (37°C) [Rose 2002]; 3 s-1 for Asp-Arg-Val-Tyr-Ile-His-Pro-Phe-His-Leu (37°C) [Rose 2002]; 4 s-1 for Gly-Trp-Met-Asp-Phe-NH2 (37°C) [Rose 2002]; 6 s-1 for Arg-Pro-Lys-Pro-Gln-Gln-Phe-Phe-Gly-Leu-Met-NH2 (37°C) [Rose 2002]; 6.17 s-1 for Asp-Tyr(sulfated)-Met-Gly-Trp-Met-Asp-Phe-NH2 (37°C) [Rose 2002]; 8.5 s-1 for gonadotropin-releasing hormone (37°C) [Rose 2002]; 8.5 s-1 for succinyl-Ala-Ala-Phe-7-amido-4-methylcoumarin (37°C) [Rose 2002]; 8.5 s-1 for Gly-Gly-Phe-Met (37°C) [Rose 2002]; 9 s-1 for Tyr-Gly-Gly-Phe-Met (37°C) [Rose 2002]; 11.5 s-1 for 3-methoxysuccinyl-Gly-Leu-Phe-Met-7-amido-4-methylcoumarin (37°C) [Rose 2002]; 13.17 s-1 for Asp-Tyr-Met-Gly-Trp-Met-Asp-Phe-NH2 (37°C) [Rose 2002]; 13.8 s-1 for succinyl-Ala-Ala-Val-7-amido-4-methylcoumarin (37°C) [Rose 2002]; 22.83 s-1 for Phe-Gly-Leu-Met-NH2 (37°C) [Rose 2002]; 34.5 s-1 for Asp-Tyr-Met-Gly-Trp-Met (37°C) [Rose 2002]; 41.7 s-1 for Tyr-Gly-Ala-Phe-Met (37°C) [Rose 2002]; 50 s-1 for Phe-Phe-Gly-Leu-Met-NH2 (37°C) [Rose 2002]
Localisation in Rattus norvegicus: membrane (integral membrane protein) [Ouimet 2000]; membrane (NEP2(m), membrane-bound form of NEP2) [Rose 2002]; soluble (NEP2(s), secreted soluble form of NEP2) [Rose 2002]
Source tissue in Rattus norvegicus: brain (NEPII is expressed heterogeneously among several neuronal populations) [Ouimet 2000]; pituitary gland (relative levels of expression of the multiple isoforms) [Ouimet 2000]; testis (localization within round spermatids, relative levels of expression of the multiple isoforms) [Ouimet 2000]; brain [Rose 2002]
Post-translational modification in Rattus norvegicus: glycoprotein [Ouimet 2000]; glycoprotein (when expressed in Chinese hamster ovary and AtT20 cells, both isoforms are type II glycoproteins inserted in the endoplasmic reticulum as inactive precursors) [Rose 2002]
Variants in Rattus norvegicus: P751A (no hydrolysis of succinyl-Ala-Ala-Phe-4-methylcoumarin 7-amide) [Voisin 2005]; P764Y (kcat/Km is 2.6fold lower than wild-type enzyme) [Voisin 2005]; W774A (kcat/Km is 1.1fold lower than wild-type enzyme) [Voisin 2005]; W774F (kcat/Km is nearly identical to wild-type value) [Voisin 2005]
Cloning in Rattus norvegicus: expression of wild-type and mutated forms of rNEP2 in AtT20 cells [Voisin 2005]; expression of two alternatively spliced isoforms of NEP2 in Chinese hamster ovary and AtT20 cells [Rose 2002]
Names used in Rattus norvegicus: neprilysin 2 [Voisin 2005, Voisin 2004, Rose 2002]; NEP2 [Voisin 2004, Rose 2002]; NEPII [Ouimet 2000]

Protein in Mus musculus: Mmel1 (Q9JLI3) [Boeckmann 2003, Marr 2014]; Mmel1 (Q9JLI3) (2 isozymes SEP and splicing variant SEPDELTA which lacks 69 base pair nucleotide segment following the transmembrane helix) [Ikeda 1999]; studied in [Carpentier 2004, Oh-Hashi 2008, Hafez 2011]
Natural substrates and products in Mus musculus: protein + H2O -> peptides [Boeckmann 2003, Ikeda 1999]; in vivo in cells membrane-bound isoforms mNEP2-alpha and mNEP2-beta have similar activity against amyloid beta peptide Ab40 and Ab42 compared to neprilysin, EC 3.4.24.11 [Marr 2014]
Substrates and products in Mus musculus: angiotensin I + H2O -> ? [Ikeda 1999]; atrial natriuretic peptide + H2O -> ? [Ikeda 1999]; bradykinin + H2O -> ? [Ikeda 1999]; endothelin-1 + H2O -> ? [Ikeda 1999]; protein + H2O -> peptides (broad substrate specificity) [Ikeda 1999]; Substance P + H2O -> ? [Ikeda 1999]; does not cleave dansyl-D-Ala-Gly-p-nitro-Phe-Gly [Oh-Hashi 2008]; succinyl-Ala-Ala-Phe-7-amido-4-methylcoumarin + H2O -> succinyl-Ala-Ala + Phe-7-amido-4-methylcoumarin [Oh-Hashi 2008]; in vitro membrane-bound isoform mNEP2-alpha has slower and weaker amyloid beta peptide Ab40 degrading properties when compared to neprilysin, EC 3.4.24.11, and shows little to no effect on amyloid beta peptide Ab42. Membrane-bound isozymes mNEP2-beta and gamma have nearly undetectable activity against amyloid beta peptide [Marr 2014]
Metals and ions in Mus musculus: Zn2+ (zinc-metalloprotease) [Ikeda 1999]
Inhibitors (-) in Mus musculus: 1,10-phenanthroline (inhibition of the soluble isozyme SEP) [Ikeda 1999]; no inhibition by captopril [Ikeda 1999]; phosphoramidon (inhibition of the soluble isozyme SEP) [Ikeda 1999]; thiorphan (inhibition of the soluble isozyme SEP) [Ikeda 1999]; calcium ionophore A23187 (0.001 mM) [Oh-Hashi 2008]; forskolin (0.01 mM) [Oh-Hashi 2008]; disruption of the Golgi apparatus with brefeldin A markedly reduces extracellular NEP2 activity in parallel with intracellular NEP2 protein level in HEK293 cells; nocodazole and cytochalasin B barely affect NEP2 activity [Oh-Hashi 2008]; thapsigargin (0.0001 mM) [Oh-Hashi 2008]; tunicamycin (inhibition of N-glycosylation by tunicamycin reduces the enzymatic activity of extracellular NEP2 to about 50% and the molecular size of intracellular NEP2) [Oh-Hashi 2008]; phosphoramidon (the inhibitor induces a dramatic increase in amyloid-beta peptide levels) [Marr 2014]; thiorphan (the inhibitor induces a dramatic increase in amyloid-beta peptide levels) [Marr 2014]
Function in Mus musculus: malfunction (mice deficient for the NEP2 gene show significant elevations in total amyloid-beta peptide species in the hippocampus and brainstem/diencephalon (1.5fold). Increases in amyloid-beta peptide accumulation are more dramatic in NEP2 knockout mice crossbred with APP transgenic mice. In NEP/NEP2 double-knockout mice, amyloid-beta peptide levels are marginally increased (1.5 to 2fold), compared with NEP-/-/NEP2+/+ controls. Treatment of these double-knockout mice with phosphoramidon results in elevations of amyloid-beta peptide, suggesting that yet other NEP-like amyloid-beta peptide -degrading endopeptidases are contributing to amyloid-beta peptide catabolism) [Hafez 2011]; evolution (neprilysin-2 is also a zinc metalloendopeptidase belonging to the same M13 family as neprilysin) [Marr 2014]; malfunction (NEP2 knockout mice show reduced sperm function) [Marr 2014]; metabolism (neprilysin-2 (NEP2), a NEP-like endopeptidase, cooperates with neprilysin (NEP, EC 3.4.24.11) to control amyloid-beta peptide levels in the brain) [Marr 2014]; enzyme splice variants and their involvement in amloid beta peptide cleavage, overview [Marr 2014]; physiological function (NEP-like proteases, e.g. neprilysin-2, are important because of their potential involvement in the spike in amyloid beta peptide levels posttreatment with NEP inhibitors. Neprilysin-2 has importance in amyloid peptide regulation) [Marr 2014]
Localisation in Mus musculus: extracellular (isozyme SEP also is secreted) [Ikeda 1999]; membrane (isozymes SEP and SEPDELTA) [Ikeda 1999]; extracellular (due to alternative splicing, murine NEP2 can exist in a membrane-bound form (mNEP2-alpha) or a secreted form (mNEP2-beta)) [Marr 2014]; membrane (due to alternative splicing, murine NEP2 can exist in a membrane-bound form (mNEP2-alpha) or a secreted form (mNEP2-beta)) [Marr 2014]
Source tissue in Mus musculus: adrenal gland (isozymes SEP and SEPDELTA) [Ikeda 1999]; brain (isozymes SEP and SEPDELTA) [Ikeda 1999]; heart (isozymes SEP and SEPDELTA) [Ikeda 1999]; intestine (isozymes SEP and SEPDELTA) [Ikeda 1999]; kidney (isozymes SEP and SEPDELTA) [Ikeda 1999]; liver (isozymes SEP and SEPDELTA) [Ikeda 1999]; lung (isozymes SEP and SEPDELTA) [Ikeda 1999]; in most cases isozyme SEPDELTA shows higher expression rates than isozyme SEP [Ikeda 1999]; ovary (isozyme SEP) [Ikeda 1999]; testis (isozyme SEP, very low amount of isozyme SEPDELTA) [Ikeda 1999]; testis (the NL1 protein in mice is related to the sperm function and modulates the processes of fertilization and early embryonic development in vivo) [Carpentier 2004]; brain (while NEP2 is expressed at variable levels in most brain regions, it is most highly expressed in the brain stem, hypothalamus and pituitary) [Marr 2014]; brain stem (high enzyme level) [Marr 2014]; hypothalamus (high enzyme level) [Marr 2014]; pituitary gland (high enzyme level) [Marr 2014]; testis [Marr 2014]
Post-translational modification in Mus musculus: glycoprotein (soluble isozyme SEP, and membrane-bound isozyme SEP and SEPDELTA) [Ikeda 1999]; glycoprotein [Oh-Hashi 2008]
Subunits in Mus musculus: x * 110000, membrane-bound isozymes SEP and SEPDELTA, SDS-PAGE, x * 126000, soluble isozyme SEP, SDS-PAGE [Ikeda 1999]
Molecular weight in Mus musculus: 110000 Da (x * 110000, membrane-bound isozymes SEP and SEPDELTA, SDS-PAGE, x * 126000, soluble isozyme SEP, SDS-PAGE) [Ikeda 1999]; 126000 Da (x * 110000, membrane-bound isozymes SEP and SEPDELTA, SDS-PAGE, x * 126000, soluble isozyme SEP, SDS-PAGE) [Ikeda 1999]
pH optimum in Mus musculus: 7.4 (sharp pH-dependence) [Ikeda 1999]
Cloning in Mus musculus: isozymes SEP and SEPDELTA, DNA determination and analysis, transient expression of both isoforms in CHO cells [Ikeda 1999]; expressed in HEK293 cells [Oh-Hashi 2008]
Names used in Mus musculus: M13.008 (Merops-ID) [Boeckmann 2003, Ikeda 1999]; may be identical with neprilysin EC 3.4.24.11 [Ikeda 1999]; SEP [Ikeda 1999, Oh-Hashi 2008, Marr 2014]; NL1 protein [Carpentier 2004]; NEP2 [Oh-Hashi 2008, Marr 2014]; neprilysin 2 [Oh-Hashi 2008]; NL-1 [Oh-Hashi 2008]; neprilysin-2 [Hafez 2011, Marr 2014]; NEP-like endopeptidase [Marr 2014]; NEPLP [Marr 2014]; neprilysin-like protein [Marr 2014]; Nl1 [Marr 2014]; soluble-secreted endopeptidase [Marr 2014]

Protein in Homo sapiens: MMEL1 (Q495T6) (soluble form, NEP2(s)) [Whyteside 2008]; studied in [Huang 2012]; MMEL1 (Q495T6) [Marr 2014, Takamatsu 2014, Ul-Haq 2016]
Natural substrates and products in Homo sapiens: gonadotropin-releasing hormone + H2O -> ? [Marr 2014]; amyloid beta peptide + H2O -> ? [Takamatsu 2014]; amyloid beta peptide1-42 + H2O -> ? [Takamatsu 2014]
Substrates and products in Homo sapiens: angiotensin I + H2O -> ? (hydrolyzed to 92%) [Whyteside 2008]; bradykinin + H2O -> ? (hydrolyzed to 57%) [Whyteside 2008]; neprilysin-2 shows a much restriceted substrate specificity compared to neprilysin [Whyteside 2008]; NEP fluorogenic substrate + H2O -> ? (hydrolyzed to 39%) [Whyteside 2008]; Substance P + H2O -> ? (completely hydrolyzed) [Whyteside 2008]; human neprilysin-2 has a more restricted substrate specificity compared to human neprilysin, EC 3.4.24.11, with less activity against several vasoactive peptides [Marr 2014]
Metals and ions in Homo sapiens: Zn2+ (a metallo-endopeptidase-like protein) [Takamatsu 2014]
Inhibitors (-) in Homo sapiens: phosphoramidon (approximately 8-fold more potent against neprilysin (EC 3.4.24.11) than neprilysin-2) [Whyteside 2008]; thiorphan (far more potent against neprilysin (EC 3.4.24.11) than neprilysin-2) [Whyteside 2008]; phosphoramidon [Marr 2014, Takamatsu 2014]; thiorphan [Marr 2014]; fasidotrilat (fasidotrilat interacts with the Arg661 of hNEP-2 with more consistent bidentate hydrogen bonding and with weaker His658 with monodentate hydrogen bonding. The extended conformation of the inhibitor in the hNEP2 pocket might be the reason for its weak interactions) [Ul-Haq 2016]; molecular docking studies, overview. For substrate and inhibitor binding, Arg661 and Zn694 are identified as the most conserved residues [Ul-Haq 2016]; N-[(2S)-3-phenyl-2-(sulfanylmethyl)propanoyl]-L-tryptophan [Ul-Haq 2016]; omapatrilat [Ul-Haq 2016]; phosphoramidon (weak interactions with hNEP-2) [Ul-Haq 2016]; thiorphan (Arg66a acts to support the ligand binding in NEP-2) [Ul-Haq 2016]
Ki in Homo sapiens: 0.000008 mM for omapatrilat (pH and temperature not specified in the publication) [Ul-Haq 2016]
IC50 in Homo sapiens: 0.000169 mM for phosphoramidon [Whyteside 2008]; 0.0221 mM for thiorphan [Whyteside 2008]
Function in Homo sapiens: evolution (neprilysin-2 is also a zinc metalloendopeptidase belonging to the same M13 family as neprilysin) [Marr 2014]; malfunction (reduced enzyme activity in association with mild-cognitive impaired subjects and Alzheimer's disease subjects regardless of sex) [Marr 2014]; metabolism (neprilysin-2 (NEP2), a NEP-like endopeptidase, cooperates with neprilysin (NEP, EC 3.4.24.11) to control amyloid-beta peptide levels in the brain) [Marr 2014]; enzyme splice variants and their involvement in amyloid beta peptide cleavage, overview [Marr 2014]; physiological function (NEP-like proteases, e.g. neprilysin-2, are important because of their potential involvement in the spike in amyloid beta peptide levels posttreatment with NEP inhibitors. The enzyme might play a role in the metabolism of neuropeptides of the hypothalamo-pituitary axis) [Marr 2014]; evolution (sequence comparisons of NEP (EC 3.4.24.11) and NEP-2) [Ul-Haq 2016]; metabolism (neprilysin-2 (NEP2) in the central nervous system controls Alzheimer's protein (amyloid-beta) deposition, and prevents its occurrence, while in the peripheral system, its closest homologue, neutral endopeptidase neprilysin (NEP, EC 3.4.24.11), regulates hypertension and heart related diseases) [Ul-Haq 2016]; molecular dynamics (MD) simulations of NEP-2 and modelling, overview. For substrate and inhibitor binding, Arg661 and Zn694 are identified as the most conserved residues [Ul-Haq 2016]; physiological function (neprilysin-2 (NEP2) in the central nervous system controls Alzheimer's protein (amyloid-beta) deposition, and prevents its occurrence) [Ul-Haq 2016]
Expression in Homo sapiens: down-regulated (NEP2 expression is measured in non-impaired, mild cognitive impaired, and clinical Alzheimer's disease human brain tissue from two Alzheimer's disease -susceptible and two resistant regions. NEP2 and NEP mRNA expression is altered in mild cognitive impaired subjects relative to non-impaired subjects in Alzheimer's disease -susceptible regions. NEP2 enzymatic activity is lowered in association with mild cognitive impaired and Alzheimer's disease and is positively associated with cognitive function, independent of diagnostic category) [Huang 2012]; the altered enzyme expression has a sexually dimorphic change, with mild-cognitive impaired males having significantly elevated NEP2 mRNA levels compared to non-impaired males in the mid-temporal and mid-frontal gyri [Marr 2014]
Localisation in Homo sapiens: membrane (NEP2 exists as a membrane-bound and soluble enzyme, isoform NEP2DELTA exists as two membrane-bound glycoforms glycoforms, localised to the ER and plasma membrane) [Whyteside 2008]; soluble (NEP2 exists as a membrane-bound and soluble enzyme) [Whyteside 2008]; cell surface (human neprilysin-2-beta is either localized to the extracellular surface or secreted) [Marr 2014]; extracellular (human neprilysin-2-beta is either localized to the extracellular surface or secreted) [Marr 2014]; alternative splicing acts on the human form of neprilysin-2 creating several isoforms. Isoform hNEP2-gamma does not show secreted amyloid beta peptide-degrading activity or activity at the cell surface [Marr 2014]; extracellular (soluble-secreted protease isoform) [Takamatsu 2014]; membrane (membrane-bound protease isoform) [Takamatsu 2014]; neprilysin-2 has two alternatively spliced forms, a membrane-bound and soluble-secreted variant [Takamatsu 2014]
Source tissue in Homo sapiens: testis [Whyteside 2008, Marr 2014]; brain (NEP2 expression is measured in non-impaired, mild cognitive impaired, and clinical Alzheimer's disease human brain tissue from two Alzheimer's disease -susceptible and two resistant regions. NEP2 and NEP mRNA expression is altered in mild cognitive impaired subjects relative to non-impaired subjects in Alzheimer's disease -susceptible regions. NEP2 enzymatic activity is lowered in association with mild cognitive impaired and Alzheimer's disease and is positively associated with cognitive function, independent of diagnostic category) [Huang 2012]; blood (peripheral) [Marr 2014]; brain (while NEP2 is expressed at variable levels in most brain regions. Levels of neprilysin-2 mRNA in those with Alzheimer's disease are not different from non-impaired controls) [Marr 2014]; brain [Takamatsu 2014]; central nervous system [Ul-Haq 2016]
Post-translational modification in Homo sapiens: glycoprotein (isoform NEP2DELTA exists as two membrane-bound glycoforms glycoforms, localised to the ER and plasma membrane) [Whyteside 2008]
Temperature optimum in Homo sapiens: 37 °C (assay at) [Takamatsu 2014]
Cloning in Homo sapiens: expression of both isoforms, NEP2 and NEP2DELTA [Whyteside 2008]; neprilysin-2 expression in human induced pluripotent stem (iPS) cell-derived macrophage-like cells which leads to secretion of the enzyme, to reduced level of soluble amyloid beta oligomer in the culture medium, and to alleviated neurotoxicity of amyloid beta. Intracerebrally administration of the iPS-ML/NEP2 cells to 5XFAD mice leading to significant reduction in the level of amyloid beta in the brain interstitial fluid. 5XFAD mice harbor three mutations in the amyloid precursor protein (APP) gene and two in the presenilin-1 (PS1) gene and are a mouse model of Alzheimer's disease [Takamatsu 2014]
Application in Homo sapiens: medicine (altered NEP2 expression in mild cognitive impaired patients may potentially serve as preclinical markers for Alzheimer's disease and reduced NEP2 activity may be associated with the development of Alzheimer's disease) [Huang 2012]
Names used in Homo sapiens: NEP2 (NEP2 exists as two alternatively spliced isoforms, NEP2 and NEP2DELTA) [Whyteside 2008]; NEP2(s) (soluble) [Whyteside 2008]; NEP2 [Huang 2012, Marr 2014, Takamatsu 2014, Ul-Haq 2016]; membrane-bound metalloendopeptidase-like enzyme 1 [Marr 2014]; membrane-bound metalloendopeptidase-like enzyme 2 [Marr 2014]; MMEL1 [Marr 2014]; MMEL2 [Marr 2014]; NEP-like endopeptidase [Marr 2014]; neprilysin-2 [Marr 2014, Takamatsu 2014]; membrane metallo-endopeptidase-like protein [Takamatsu 2014]; MMEL [Takamatsu 2014]; SEP [Takamatsu 2014]; soluble-secreted endopeptidase [Takamatsu 2014]

References:
[Boeckmann 2003] Boeckmann, B.; Bairoch, A.; Apweiler, R.; Blatter, M.C.; Estreicher, A.; Gasteiger, E.; Martin M.J.; Michoud, K.; O'Donovan, C.; Phan, I.; Pilbout, S.; Schneider, M. The SWISS-PROT protein knowledgebase and its supplement TrEMBL (2003), Nucleic Acids Res., 31, 365-370.
[Ikeda 1999] Ikeda, K.; Emoto, N.; Raharjo, S.B.; Nurhantari, Y.; Saiki, K.; Yokoyama, M.; Matsuo, M. Molecular identification and characterization of novel membrane-bound metalloprotease, the soluble secreted form of which hydrolyzes a variety of vasoactive peptides (1999), J. Biol. Chem., 274, 32469-32477.
[Voisin 2005] Voisin, S.; Ouimet, T. The ultimate tryptophan residue of neprilysin 2 is not involved in protein maturation and enzymatic activity (2005), Biochem. Biophys. Res. Commun., 335, 356-360.
[Voisin 2004] Voisin, S.; Rognan, D.; Gros, C.; Ouimet, T. A three-dimensional model of the neprilysin 2 active site based on the X-ray structure of neprilysin. Identification of residues involved in substrate hydrolysis and inhibitor binding of neprilysin 2 (2004), J. Biol. Chem., 279, 46172-46181.
[Carpentier 2004] Carpentier, M.; Guillemette, C.; Bailey, J.L.; Boileau, G.; Jeannotte, L.; DesGroseillers, L.; Charron, J. Reduced fertility in male mice deficient in the zinc metallopeptidase NL1 (2004), Mol. Cell. Biol., 24, 4428-4437.
[Oh-Hashi 2008] Oh-Hashi, K.; Ohkubo, K.; Shizu, K.; Fukuda, H.; Hirata, Y.; Kiuchi, K. Biosynthesis, processing, trafficking, and enzymatic activity of mouse neprilysin 2 (2008), Mol. Cell. Biochem., 313, 103-111.
[Ouimet 2000] Ouimet, T.; Facchinetti, P.; Rose, C.; Bonhomme, M.C.; Gros, C.; Schwartz, J.C. Neprilysin II: A putative novel metalloprotease and its isoforms in CNS and testis (2000), Biochem. Biophys. Res. Commun., 271, 565-570.
[Rose 2002] Rose, C.; Voisin, S.; Gros, C.; Schwartz, J.C.; Ouimet, T. Cell-specific activity of neprilysin 2 isoforms and enzymic specificity compared with neprilysin (2002), Biochem. J., 363, 697-705.
[Whyteside 2008] Whyteside, A.R.; Turner, A.J. Human neprilysin-2 (NEP2) and NEP display distinct subcellular localisations and substrate preferences (2008), FEBS Lett., 582, 2382-2386.
[Hafez 2011] Hafez, D.; Huang, J.Y.; Huynh, A.M.; Valtierra, S.; Rockenstein, E.; Bruno, A.M.; Lu, B.; DesGroseillers, L.; Masliah, E.; Marr, R.A. Neprilysin-2 is an important beta-amyloid degrading enzyme (2011), Am. J. Pathol., 178, 306-312.
[Huang 2012] Huang, J.Y.; Hafez, D.M.; James, B.D.; Bennett, D.A.; Marr, R.A. Altered NEP2 Expression and Activity in Mild Cognitive Impairment and Alzheimers Disease (2012), J. Alzheimers Dis., 28, 433-441.
[Marr 2014] Marr, R.A.; Hafez, D.M. Amyloid-beta and Alzheimers disease: the role of neprilysin-2 in amyloid-beta clearance (2014), Front. Aging Neurosci., 6, 187.
[Takamatsu 2014] Takamatsu, K.; Ikeda, T.; Haruta, M.; Matsumura, K.; Ogi, Y.; Nakagata, N.; Uchino, M.; Ando, Y.; Nishimura, Y.; Senju, S. Degradation of amyloid beta by human induced pluripotent stem cell-derived macrophages expressing neprilysin-2 (2014), Stem Cell Res., 13, 442-453.
[Ul-Haq 2016] Ul-Haq, Z.; Usmani, S.; Iqbal, S.; Zia, S.R. In silico based investigation of dynamic variations in neprilysin (NEP and NEP2) proteins for extracting the point of specificity (2016), Mol. Biosyst., 12, 1024-1036 .